Compound: N-Acyl-L-homoserine lactone
KEGG compound C18049

## Properties
* Formula: C5H6NO3R

## Reactions
* Acyl-[acyl-carrier protein] + S-Adenosyl-L-methionine <=> Acyl-carrier protein + 5'-Methylthioadenosine + N-Acyl-L-homoserine lactone (R08940, EC 2.3.1.184)
* N-Acyl-L-homoserine lactone + H2O <=> N-Acyl-L-homoserine (R08970, EC 3.1.1.81)
* N-Acyl-L-homoserine lactone + H2O <=> L-Homoserine lactone + Carboxylate (R09646, EC 3.5.1.97)

## Pathways
* Cysteine and methionine metabolism (map00270)
* Quorum sensing (map02024)

## Comment
* Generic compound in reaction hierarchy

## Cross-references
* PubChem: 96024269
* ChEBI: 55474
